Hydrogen Peroxide (part 9 of 11)
Rattus norvegicus, Comparative Toxicogenomics Database, MeSH D006861

- SESN2 protein inhibits the reaction [Hydrogen Peroxide results in increased negative regulation of cell population proliferation], in Retinal Ganglion Cells, Cells, Cultured (PMID 32275923)
- SIRT6 protein inhibits the reaction [Hydrogen Peroxide results in increased negative regulation of cell population proliferation], in Retinal Ganglion Cells, Cells, Cultured (PMID 30660577)
- Sodium Selenite inhibits the reaction [Hydrogen Peroxide results in increased negative regulation of cell population proliferation], in Myoblasts, Cardiac, Cell Line (PMID 28544404)
- U 0126 inhibits the reaction [Hydrogen Peroxide results in increased negative regulation of cell population proliferation], in Oligodendrocyte Precursor Cells, Cells, Cultured (PMID 15228596)
- bellidifolin inhibits the reaction [Hydrogen Peroxide results in increased negative regulation of glutathione peroxidase activity], in Myocytes, Cardiac, Cell Line (PMID 36518482)
- cyclopamine inhibits the reaction [hyperoside inhibits the reaction [Hydrogen Peroxide results in increased negative regulation of glutathione peroxidase activity]], in Granulosa Cells, Cells, Cultured (PMID 31326407)
- geraniol inhibits the reaction [Hydrogen Peroxide results in increased negative regulation of glutathione peroxidase activity], in Liver (PMID 28163957)
- Hydrogen Peroxide results in increased negative regulation of glutathione peroxidase activity, in Liver (PMID 28163957)
- Hydrogen Peroxide results in increased negative regulation of glutathione peroxidase activity, in Granulosa Cells, Cells, Cultured (PMID 31326407)
- Hydrogen Peroxide results in increased negative regulation of glutathione peroxidase activity, in Myocytes, Cardiac, Cell Line (PMID 36518482)
- hyperoside inhibits the reaction [Hydrogen Peroxide results in increased negative regulation of glutathione peroxidase activity], in Granulosa Cells, Cells, Cultured (PMID 31326407)
- [Resveratrol co-treated with Hydrogen Peroxide] affects negative regulation of glutathione peroxidase activity, in Astrocytes, Cell Line (PMID 23691207)
- Hydrogen Peroxide affects negative regulation of mitochondrial membrane potential, in Astrocytes, Cell Line (PMID 23691207)
- Resveratrol inhibits the reaction [Hydrogen Peroxide affects negative regulation of mitochondrial membrane potential], in Astrocytes, Cell Line (PMID 23691207)
- Hydrogen Peroxide results in increased negative regulation of mitotic cell cycle, in Liver, Cell Line (PMID 23873220)
- [Hydrogen Peroxide results in increased susceptibility to titanium dioxide] which results in increased negative regulation of mitotic cell cycle, in Liver, Cell Line (PMID 23873220)
- Acetylcysteine inhibits the reaction [Hydrogen Peroxide results in increased negative regulation of phosphoprotein phosphatase activity], in PC12 Cells (PMID 19038359)
- Hydrogen Peroxide results in increased negative regulation of phosphoprotein phosphatase activity, in PC12 Cells (PMID 19038359)
- cyclopamine inhibits the reaction [hyperoside inhibits the reaction [Hydrogen Peroxide results in increased negative regulation of superoxide dismutase activity]], in Granulosa Cells, Cells, Cultured (PMID 31326407)
- Hydrogen Peroxide affects negative regulation of superoxide dismutase activity, in Astrocytes, Cell Line (PMID 23691207)
- Hydrogen Peroxide results in increased negative regulation of superoxide dismutase activity, in Myoblasts, Cardiac, Cell Line (PMID 28544404)
- Hydrogen Peroxide results in increased negative regulation of superoxide dismutase activity, in Granulosa Cells, Cells, Cultured (PMID 31326407)
- Hydrogen Peroxide results in increased negative regulation of superoxide dismutase activity, in PC12 Cells (PMID 36305173)
- hyperoside inhibits the reaction [Hydrogen Peroxide results in increased negative regulation of superoxide dismutase activity], in Granulosa Cells, Cells, Cultured (PMID 31326407)
- Resveratrol inhibits the reaction [Hydrogen Peroxide affects negative regulation of superoxide dismutase activity], in Astrocytes, Cell Line (PMID 23691207)
- Sodium Selenite inhibits the reaction [Hydrogen Peroxide results in increased negative regulation of superoxide dismutase activity], in Myoblasts, Cardiac, Cell Line (PMID 28544404)
- Hydrogen Peroxide results in increased neuron death, in Cerebral Cortex, Neurons, Cells, Cultured (PMID 25461191)
- Hydrogen Peroxide results in increased nitric oxide biosynthetic process, in Liver (PMID 29992723)
- Hydrogen Peroxide inhibits the reaction [[beta-glycerophosphoric acid co-treated with Ascorbic Acid co-treated with Dexamethasone] results in increased osteoblast development], in Fetus, Skull, Cells, Cultured (PMID 27028516)
- Quercetin inhibits the reaction [Hydrogen Peroxide inhibits the reaction [[beta-glycerophosphoric acid co-treated with Ascorbic Acid co-treated with Dexamethasone] results in increased osteoblast development]], in Fetus, Skull, Cells, Cultured (PMID 27028516)
- Acetylcysteine inhibits the reaction [Hydrogen Peroxide results in increased positive regulation of apoptotic DNA fragmentation], in Oligodendrocyte Precursor Cells, Cells, Cultured (PMID 15228596)
- Acetylcysteine inhibits the reaction [Hydrogen Peroxide results in increased positive regulation of apoptotic DNA fragmentation], in Oligodendroglia, Cells, Cultured (PMID 15228596)
- benzyloxycarbonylvalyl-alanyl-aspartyl fluoromethyl ketone inhibits the reaction [Hydrogen Peroxide results in increased positive regulation of apoptotic DNA fragmentation], in Oligodendrocyte Precursor Cells, Cells, Cultured (PMID 15228596)
- GATA5 protein promotes the reaction [Nitric Oxide inhibits the reaction [Hydrogen Peroxide results in increased positive regulation of apoptotic DNA fragmentation]], in Skull, Osteoblasts, Cells, Cultured (PMID 25726415)
- Hydrogen Peroxide results in increased positive regulation of apoptotic DNA fragmentation, in Skull, Osteoblasts, Cells, Cultured (PMID 25726415)
- Hydrogen Peroxide results in increased positive regulation of apoptotic DNA fragmentation, in Myoblasts, Cardiac, Cell Line (PMID 18850225)
- Hydrogen Peroxide results in increased positive regulation of apoptotic DNA fragmentation, in Oligodendrocyte Precursor Cells, Cells, Cultured (PMID 15228596)
- Hydrogen Peroxide results in increased positive regulation of apoptotic DNA fragmentation, in Oligodendroglia, Cells, Cultured (PMID 15228596)
- Nitric Oxide inhibits the reaction [Hydrogen Peroxide results in increased positive regulation of apoptotic DNA fragmentation], in Skull, Osteoblasts, Cells, Cultured (PMID 25726415)
- PRKAA1 protein mutant form inhibits the reaction [Resveratrol inhibits the reaction [Hydrogen Peroxide results in increased positive regulation of apoptotic DNA fragmentation]], in Myoblasts, Cardiac, Cell Line (PMID 18850225)
- Resveratrol inhibits the reaction [Hydrogen Peroxide results in increased positive regulation of apoptotic DNA fragmentation], in Myoblasts, Cardiac, Cell Line (PMID 18850225)
- 3,5-dicaffeoylquinic acid methyl ester inhibits the reaction [Hydrogen Peroxide results in increased positive regulation of apoptotic process], in PC12 Cells (PMID 25451577)
- bellidifolin inhibits the reaction [Hydrogen Peroxide results in increased positive regulation of apoptotic process], in Myocytes, Cardiac, Cell Line (PMID 36518482)
- cyclopamine inhibits the reaction [hyperoside inhibits the reaction [Hydrogen Peroxide results in increased positive regulation of apoptotic process]], in Granulosa Cells, Cells, Cultured (PMID 31326407)
- FOXO1 mRNA inhibits the reaction [Hydrogen Peroxide results in increased positive regulation of apoptotic process], in Myocytes, Cardiac, Cell Line (PMID 26354380)
- Hydrogen Peroxide results in increased positive regulation of apoptotic process, in Insulin-Secreting Cells, Cell Line (PMID 24349266)
- Hydrogen Peroxide results in increased positive regulation of apoptotic process, in Cerebral Cortex, Neurons, Cells, Cultured (PMID 22934841)
- Hydrogen Peroxide results in increased positive regulation of apoptotic process, in PC12 Cells (PMID 16362428, 24437944, 25247703)
- Hydrogen Peroxide results in increased positive regulation of apoptotic process, in Myocytes, Cardiac, Cell Line (PMID 26354380, 36518482)
- Hydrogen Peroxide results in increased positive regulation of apoptotic process, in Myoblasts, Cardiac, Cell Line (PMID 28544404)
- Hydrogen Peroxide results in increased positive regulation of apoptotic process, in Myocytes, Cardiac, Cells, Cultured (PMID 23867156)
- Hydrogen Peroxide results in increased positive regulation of apoptotic process, in Retinal Ganglion Cells, Cells, Cultured (PMID 30660577, 32275923)
- Hydrogen Peroxide results in increased positive regulation of apoptotic process, in Granulosa Cells, Cells, Cultured (PMID 31326407)
- hyperoside inhibits the reaction [Hydrogen Peroxide results in increased positive regulation of apoptotic process], in Granulosa Cells, Cells, Cultured (PMID 31326407)
- KEAP1 protein inhibits the reaction [SESN2 protein inhibits the reaction [Hydrogen Peroxide results in increased positive regulation of apoptotic process]], in Retinal Ganglion Cells, Cells, Cultured (PMID 32275923)
- MFF protein promotes the reaction [Hydrogen Peroxide results in increased positive regulation of apoptotic process], in Myocytes, Cardiac, Cells, Cultured (PMID 23867156)
- MIR328 mRNA promotes the reaction [Hydrogen Peroxide results in increased positive regulation of apoptotic process], in Myoblasts, Cardiac, Cell Line (PMID 28544404)
- MIR761 mRNA promotes the reaction [Hydrogen Peroxide results in increased positive regulation of apoptotic process], in Myocytes, Cardiac, Cells, Cultured (PMID 23867156)
- notoginsenoside R1 inhibits the reaction [Hydrogen Peroxide results in increased positive regulation of apoptotic process], in PC12 Cells (PMID 24437944)
- Pramipexole inhibits the reaction [Hydrogen Peroxide results in increased positive regulation of apoptotic process], in PC12 Cells (PMID 16362428)
- SESN2 protein inhibits the reaction [Hydrogen Peroxide results in increased positive regulation of apoptotic process], in Retinal Ganglion Cells, Cells, Cultured (PMID 32275923)
- SIRT6 protein inhibits the reaction [Hydrogen Peroxide results in increased positive regulation of apoptotic process], in Retinal Ganglion Cells, Cells, Cultured (PMID 30660577)
- Sodium Selenite inhibits the reaction [Hydrogen Peroxide results in increased positive regulation of apoptotic process], in Myoblasts, Cardiac, Cell Line (PMID 28544404)
- tetrakis(N-methyl-4-pyridiniumyl)porphine manganese(III) complex inhibits the reaction [Hydrogen Peroxide results in increased positive regulation of apoptotic process], in Cerebral Cortex, Neurons, Cells, Cultured (PMID 22934841)
- [Thiazoles analog binds to indoline analog] inhibits the reaction [SESN2 protein inhibits the reaction [Hydrogen Peroxide results in increased positive regulation of apoptotic process]], in Retinal Ganglion Cells, Cells, Cultured (PMID 32275923)
- [Thiazoles analog binds to indoline analog] promotes the reaction [Hydrogen Peroxide results in increased positive regulation of apoptotic process], in Retinal Ganglion Cells, Cells, Cultured (PMID 32275923)
- bafilomycin A1 inhibits the reaction [Resveratrol inhibits the reaction [Hydrogen Peroxide results in decreased positive regulation of autophagosome maturation]], in Myoblasts, Cell Line (PMID 24889822)
- Hydrogen Peroxide results in decreased positive regulation of autophagosome maturation, in Myoblasts, Cell Line (PMID 24889822)
- Resveratrol inhibits the reaction [Hydrogen Peroxide results in decreased positive regulation of autophagosome maturation], in Myoblasts, Cell Line (PMID 24889822)
- SIRT1 protein promotes the reaction [Resveratrol inhibits the reaction [Hydrogen Peroxide results in decreased positive regulation of autophagosome maturation]], in Myoblasts, Cell Line (PMID 24889822)
- sirtinol inhibits the reaction [Resveratrol inhibits the reaction [Hydrogen Peroxide results in decreased positive regulation of autophagosome maturation]], in Myoblasts, Cell Line (PMID 24889822)
- sirtinol promotes the reaction [Hydrogen Peroxide results in decreased positive regulation of autophagosome maturation], in Myoblasts, Cell Line (PMID 24889822)
- FOXO1 mRNA promotes the reaction [Hydrogen Peroxide results in increased positive regulation of autophagy], in Myocytes, Cardiac, Cell Line (PMID 26354380)
- Hydrogen Peroxide results in increased positive regulation of autophagy, in Myocytes, Cardiac, Cell Line (PMID 26354380)
- 2-(4-nitrophenyl)-4-(4-fluorophenyl)-5-(4-pyridinyl)-1H-imidazole inhibits the reaction [Hydrogen Peroxide results in increased positive regulation of cell death], in PC12 Cells (PMID 19038359)
- 3-methylquercetin inhibits the reaction [Hydrogen Peroxide results in increased positive regulation of cell death], in PC12 Cells (PMID 19222219)
- 6-hydroxy-2,5,7,8-tetramethylchroman-2-carboxylic acid inhibits the reaction [[Hydrogen Peroxide co-treated with Enzymes and Coenzymes] promotes the reaction [Flutamide results in increased positive regulation of cell death]], in Hepatocytes, Cells, Cultured (PMID 25371773)
- Acetylcysteine inhibits the reaction [[Hydrogen Peroxide co-treated with Enzymes and Coenzymes] promotes the reaction [Flutamide results in increased positive regulation of cell death]], in Hepatocytes, Cells, Cultured (PMID 25371773)
- Acetylcysteine inhibits the reaction [Hydrogen Peroxide results in increased positive regulation of cell death], in PC12 Cells (PMID 19038359)
- benzoylcarbonyl-aspartyl-glutamyl-valyl-aspartyl-fluoromethyl ketone inhibits the reaction [Hydrogen Peroxide results in increased positive regulation of cell death], in PC12 Cells (PMID 16362428)
- benzyloxycarbonyl-isoleucyl-glutamyl-threonyl-aspartic acid fluoromethyl ketone inhibits the reaction [Hydrogen Peroxide results in increased positive regulation of cell death], in PC12 Cells (PMID 16362428)
- caffeic acid inhibits the reaction [Hydrogen Peroxide promotes the reaction [Glyoxal results in increased positive regulation of cell death]], in Hepatocytes, Cells, Cultured (PMID 25446858)
- caffeic acid inhibits the reaction [Hydrogen Peroxide promotes the reaction [Pyruvaldehyde results in increased positive regulation of cell death]], in Hepatocytes, Cells, Cultured (PMID 25446858)
- CPE protein alternative form inhibits the reaction [Hydrogen Peroxide results in increased positive regulation of cell death], in Brain, Neurons, Cells, Cultured (PMID 25426952)
- ethyl ferulate inhibits the reaction [Hydrogen Peroxide promotes the reaction [Glyoxal results in increased positive regulation of cell death]], in Hepatocytes, Cells, Cultured (PMID 25446858)
- ethyl ferulate inhibits the reaction [Hydrogen Peroxide promotes the reaction [Pyruvaldehyde results in increased positive regulation of cell death]], in Hepatocytes, Cells, Cultured (PMID 25446858)
- ferulaldehyde inhibits the reaction [Hydrogen Peroxide promotes the reaction [Glyoxal results in increased positive regulation of cell death]], in Hepatocytes, Cells, Cultured (PMID 25446858)
- ferulaldehyde inhibits the reaction [Hydrogen Peroxide promotes the reaction [Pyruvaldehyde results in increased positive regulation of cell death]], in Hepatocytes, Cells, Cultured (PMID 25446858)
- ferulic acid inhibits the reaction [Hydrogen Peroxide promotes the reaction [Glyoxal results in increased positive regulation of cell death]], in Hepatocytes, Cells, Cultured (PMID 25446858)
- ferulic acid inhibits the reaction [Hydrogen Peroxide promotes the reaction [Pyruvaldehyde results in increased positive regulation of cell death]], in Hepatocytes, Cells, Cultured (PMID 25446858)
- Fulvestrant inhibits the reaction [notoginsenoside R1 inhibits the reaction [Hydrogen Peroxide results in increased positive regulation of cell death]], in PC12 Cells (PMID 24437944)
- hesperetin inhibits the reaction [Hydrogen Peroxide results in increased positive regulation of cell death], in PC12 Cells (PMID 19222219)
- [Hydrogen Peroxide co-treated with Enzymes and Coenzymes] promotes the reaction [Flutamide results in increased positive regulation of cell death], in Hepatocytes, Cells, Cultured (PMID 25371773)
- Hydrogen Peroxide promotes the reaction [Glyoxal results in increased positive regulation of cell death], in Hepatocytes, Cells, Cultured (PMID 25446858)
- Hydrogen Peroxide promotes the reaction [Pyruvaldehyde results in increased positive regulation of cell death], in Hepatocytes, Cells, Cultured (PMID 25446858)
- [Hydrogen Peroxide results in increased abundance of Reactive Oxygen Species] which results in increased positive regulation of cell death, in Astrocytes, Cells, Cultured (PMID 24376630)
- Hydrogen Peroxide results in increased positive regulation of cell death, in Brain, Neurons, Cells, Cultured (PMID 25426952)
- Hydrogen Peroxide results in increased positive regulation of cell death, in PC12 Cells (PMID 19038359, 19222219)
- Hydrogen Peroxide results in increased positive regulation of cell death, in Insulin-Secreting Cells, Cell Line, Tumor (PMID 27558805)
- Hydrogen Peroxide results in increased positive regulation of cell death, in Lymphocytes, Cells, Cultured (PMID 30019796)
- Hydrogen Peroxide results in increased positive regulation of cell death, in Myocytes, Cardiac (PMID 31545955)
- Hydrogen Peroxide results in increased positive regulation of cell death, in Myoblasts, Cardiac (PMID 31545955)
- isosakuranetin inhibits the reaction [Hydrogen Peroxide results in increased positive regulation of cell death], in PC12 Cells (PMID 19222219)
- JUN protein mutant form inhibits the reaction [Hydrogen Peroxide results in increased positive regulation of cell death], in PC12 Cells (PMID 19038359)
- methyl ferulate inhibits the reaction [Hydrogen Peroxide promotes the reaction [Glyoxal results in increased positive regulation of cell death]], in Hepatocytes, Cells, Cultured (PMID 25446858)
- methyl ferulate inhibits the reaction [Hydrogen Peroxide promotes the reaction [Pyruvaldehyde results in increased positive regulation of cell death]], in Hepatocytes, Cells, Cultured (PMID 25446858)
- NFE2L2 promotes the reaction [notoginsenoside R1 inhibits the reaction [Hydrogen Peroxide results in increased positive regulation of cell death]], in PC12 Cells (PMID 24437944)
- N,N'-diphenyl-4-phenylenediamine inhibits the reaction [[Hydrogen Peroxide co-treated with Enzymes and Coenzymes] promotes the reaction [Flutamide results in increased positive regulation of cell death]], in Hepatocytes, Cells, Cultured (PMID 25371773)
- p-coumaric acid inhibits the reaction [Hydrogen Peroxide promotes the reaction [Glyoxal results in increased positive regulation of cell death]], in Hepatocytes, Cells, Cultured (PMID 25446858)
- p-coumaric acid inhibits the reaction [Hydrogen Peroxide promotes the reaction [Pyruvaldehyde results in increased positive regulation of cell death]], in Hepatocytes, Cells, Cultured (PMID 25446858)
- PD 166285 inhibits the reaction [CPE protein alternative form inhibits the reaction [Hydrogen Peroxide results in increased positive regulation of cell death]], in Brain, Neurons, Cells, Cultured (PMID 25426952)
- PPP2CA protein inhibits the reaction [Hydrogen Peroxide results in increased positive regulation of cell death], in PC12 Cells (PMID 19038359)
- PPP5C protein inhibits the reaction [Hydrogen Peroxide results in increased positive regulation of cell death], in PC12 Cells (PMID 19038359)
- Propylthiouracil inhibits the reaction [[Hydrogen Peroxide co-treated with Enzymes and Coenzymes] promotes the reaction [Flutamide results in increased positive regulation of cell death]], in Hepatocytes, Cells, Cultured (PMID 25371773)
- pyrazolanthrone inhibits the reaction [Hydrogen Peroxide results in increased positive regulation of cell death], in PC12 Cells (PMID 16362428, 19038359)
- Resveratrol inhibits the reaction [[Hydrogen Peroxide co-treated with Enzymes and Coenzymes] promotes the reaction [Flutamide results in increased positive regulation of cell death]], in Hepatocytes, Cells, Cultured (PMID 25371773)
- SB 203580 inhibits the reaction [Hydrogen Peroxide results in increased positive regulation of cell death], in PC12 Cells (PMID 16362428)
- SU 5402 inhibits the reaction [CPE protein alternative form inhibits the reaction [Hydrogen Peroxide results in increased positive regulation of cell death]], in Brain, Neurons, Cells, Cultured (PMID 25426952)
- tempol inhibits the reaction [[Hydrogen Peroxide co-treated with Enzymes and Coenzymes] promotes the reaction [Flutamide results in increased positive regulation of cell death]], in Hepatocytes, Cells, Cultured (PMID 25371773)
- U 0126 inhibits the reaction [Hydrogen Peroxide results in increased positive regulation of cell death], in PC12 Cells (PMID 19038359)
- 2-(2-amino-3-methoxyphenyl)-4H-1-benzopyran-4-one inhibits the reaction [Hydrogen Peroxide results in increased positive regulation of cytolysis], in Oligodendroglia, Cells, Cultured (PMID 15228596)
- 2-(2-amino-3-methoxyphenyl)-4H-1-benzopyran-4-one inhibits the reaction [Hydrogen Peroxide results in increased positive regulation of cytolysis], in Oligodendrocyte Precursor Cells, Cells, Cultured (PMID 15228596)
- 2-(4-nitrophenyl)-4-(4-fluorophenyl)-5-(4-pyridinyl)-1H-imidazole inhibits the reaction [Hydrogen Peroxide results in increased positive regulation of cytolysis], in Oligodendroglia, Cells, Cultured (PMID 15228596)
- 2-(4-nitrophenyl)-4-(4-fluorophenyl)-5-(4-pyridinyl)-1H-imidazole inhibits the reaction [Hydrogen Peroxide results in increased positive regulation of cytolysis], in Oligodendrocyte Precursor Cells, Cells, Cultured (PMID 15228596)
- 2-(4-nitrophenyl)-4-(4-fluorophenyl)-5-(4-pyridinyl)-1H-imidazole promotes the reaction [N-(oxo-5,6-dihydrophenanthridin-2-yl)-N,N-dimethylacetamide hydrochloride inhibits the reaction [Hydrogen Peroxide results in increased positive regulation of cytolysis]], in Oligodendroglia, Cells, Cultured (PMID 15228596)
- 2-(4-nitrophenyl)-4-(4-fluorophenyl)-5-(4-pyridinyl)-1H-imidazole promotes the reaction [N-(oxo-5,6-dihydrophenanthridin-2-yl)-N,N-dimethylacetamide hydrochloride inhibits the reaction [Hydrogen Peroxide results in increased positive regulation of cytolysis]], in Oligodendrocyte Precursor Cells, Cells, Cultured (PMID 15228596)
- benzyloxycarbonylvalyl-alanyl-aspartyl fluoromethyl ketone inhibits the reaction [Hydrogen Peroxide results in increased positive regulation of cytolysis], in Oligodendroglia, Cells, Cultured (PMID 15228596)
- benzyloxycarbonylvalyl-alanyl-aspartyl fluoromethyl ketone inhibits the reaction [Hydrogen Peroxide results in increased positive regulation of cytolysis], in Oligodendrocyte Precursor Cells, Cells, Cultured (PMID 15228596)
- benzyloxycarbonylvalyl-alanyl-aspartyl fluoromethyl ketone promotes the reaction [N-(oxo-5,6-dihydrophenanthridin-2-yl)-N,N-dimethylacetamide hydrochloride inhibits the reaction [Hydrogen Peroxide results in increased positive regulation of cytolysis]], in Oligodendroglia, Cells, Cultured (PMID 15228596)
- benzyloxycarbonylvalyl-alanyl-aspartyl fluoromethyl ketone promotes the reaction [N-(oxo-5,6-dihydrophenanthridin-2-yl)-N,N-dimethylacetamide hydrochloride inhibits the reaction [Hydrogen Peroxide results in increased positive regulation of cytolysis]], in Oligodendrocyte Precursor Cells, Cells, Cultured (PMID 15228596)
- Hydrogen Peroxide results in increased positive regulation of cytolysis, in Oligodendroglia, Cells, Cultured (PMID 15228596)
- Hydrogen Peroxide results in increased positive regulation of cytolysis, in Oligodendrocyte Precursor Cells, Cells, Cultured (PMID 15228596)
- N-(oxo-5,6-dihydrophenanthridin-2-yl)-N,N-dimethylacetamide hydrochloride inhibits the reaction [Hydrogen Peroxide results in increased positive regulation of cytolysis], in Oligodendroglia, Cells, Cultured (PMID 15228596)
- N-(oxo-5,6-dihydrophenanthridin-2-yl)-N,N-dimethylacetamide hydrochloride inhibits the reaction [Hydrogen Peroxide results in increased positive regulation of cytolysis], in Oligodendrocyte Precursor Cells, Cells, Cultured (PMID 15228596)
- U 0126 inhibits the reaction [Hydrogen Peroxide results in increased positive regulation of cytolysis], in Oligodendroglia, Cells, Cultured (PMID 15228596)
- U 0126 inhibits the reaction [Hydrogen Peroxide results in increased positive regulation of cytolysis], in Oligodendrocyte Precursor Cells, Cells, Cultured (PMID 15228596)
- CAT protein inhibits the reaction [Hydrogen Peroxide results in increased positive regulation of cytosolic calcium ion concentration], in Cerebellar Cortex, Interneurons, Cells, Cultured (PMID 15686499)
- Hydrogen Peroxide results in increased positive regulation of cytosolic calcium ion concentration, in Cerebellar Cortex, Interneurons, Cells, Cultured (PMID 15686499)
- 3,5-dicaffeoylquinic acid methyl ester inhibits the reaction [Hydrogen Peroxide results in increased positive regulation of ERK1 and ERK2 cascade], in PC12 Cells (PMID 25451577)
- Hydrogen Peroxide results in increased positive regulation of ERK1 and ERK2 cascade, in PC12 Cells (PMID 25451577)
- Cholesterol promotes the reaction [Hydrogen Peroxide results in increased positive regulation of Fas signaling pathway], in Erythrocytes (PMID 20946910)
- Hydrogen Peroxide promotes the reaction [Cholesterol results in increased positive regulation of Fas signaling pathway], in Erythrocytes (PMID 20946910)
- Hydrogen Peroxide results in increased positive regulation of Fas signaling pathway, in Erythrocytes (PMID 20946910)
- methyl-beta-cyclodextrin inhibits the reaction [Hydrogen Peroxide results in increased positive regulation of Fas signaling pathway], in Erythrocytes (PMID 20946910)
- 4-amylcinnamoylanthranilic acid inhibits the reaction [Hydrogen Peroxide results in increased positive regulation of glutamate secretion], in Pars Compacta (PMID 34958835)
- Hydrogen Peroxide results in increased positive regulation of glutamate secretion, in Pars Compacta (PMID 34958835)
- 3,5-dicaffeoylquinic acid methyl ester inhibits the reaction [Hydrogen Peroxide results in decreased positive regulation of glutathione peroxidase activity], in PC12 Cells (PMID 25451577)
- Hydrogen Peroxide results in decreased positive regulation of glutathione peroxidase activity, in PC12 Cells (PMID 25451577)
- Hydrogen Peroxide promotes the reaction [Ethanol results in increased positive regulation of histone H3-K9 acetylation], in Hepatocytes, Cells, Cultured (PMID 20705415)
- Hydrogen Peroxide results in increased positive regulation of histone H3-K9 acetylation, in Hepatocytes, Cells, Cultured (PMID 20705415)
- cordycepin inhibits the reaction [Hydrogen Peroxide results in increased positive regulation of hydrogen peroxide-mediated programmed cell death], in Insulin-Secreting Cells, Cell Line, Tumor (PMID 35196519)
- Hydrogen Peroxide results in increased positive regulation of hydrogen peroxide-mediated programmed cell death, in Insulin-Secreting Cells, Cell Line, Tumor (PMID 35196519)
- Hydrogen Peroxide results in increased positive regulation of intrinsic apoptotic signaling pathway in response to hydrogen peroxide, in PC12 Cells (PMID 25975093)
- torularhodin inhibits the reaction [Hydrogen Peroxide results in increased positive regulation of intrinsic apoptotic signaling pathway in response to hydrogen peroxide], in PC12 Cells (PMID 25975093)
